Reaction: NAD(P) (MNXM137) + L-arogenate (MNXM696) = CO2 (MNXM13) + NAD(P)H (MNXM162231) + L-tyrosine (MNXM76)
Not balanced or not checked.
Compounds:
- NAD(P) (MNXM137; metacycM:NAD-P-OR-NOP), C21H25N7O14P2*, charge -1, SMILES [*]O[C@@H]1[C@H](O)[C@@H](COP(=O)([O-])OP(=O)([O-])OC[C@H]2O[C@@H]([N+]3=CC=CC(C(N)=O)=C3)[C@H](O)[C@@H]2O)O[C@H]1N1C=NC2=C(N)N=CN=C21
- L-arogenate (MNXM696; chebi:58180), C10H12NO5, charge -1, SMILES [NH3+][C@@H](CC1(C(=O)[O-])C=CC(O)C=C1)C(=O)[O-]
- CO2 (MNXM13; chebi:16526), CO2, charge 0, SMILES O=C=O
- NAD(P)H (MNXM162231; metacycM:NADH-P-OR-NOP), C21H26N7O14P2*, charge -2, SMILES [*]O[C@@H]1[C@H](O)[C@@H](COP(=O)([O-])OP(=O)([O-])OC[C@H]2O[C@@H](N3C=CCC(C(N)=O)=C3)[C@H](O)[C@@H]2O)O[C@H]1N1C=NC2=C1N=CN=C2N
- L-tyrosine (MNXM76; chebi:58315), C9H11NO3, charge 0, SMILES [NH3+][C@@H](CC1=CC=C(O)C=C1)C(=O)[O-]

The same reaction in each source database:
- MetaCyc: L-arogenate + NAD(P)+ => L-tyrosine + CO2 + NAD(P)H
- ModelSEED: Pretyrosine + NAD-P-OR-NOP = CO2 + L-Tyrosine + NADH-P-OR-NOP

Names: arogenate dehydrogenase [NAD(P)(+)]
EC numbers: 1.3.1.79 (arogenate dehydrogenase [NAD(P)(+)])
Source identifiers: MetaCyc RXN-14476, ModelSEED rxn45724
MetaNetX MNXR118703
